Carnosine N-methyltransferase (gene CARNMT1, UniProt Q8N4J0, HMDBP13592)

Organism: Homo sapiens
EC: 2.1.1.-, 2.1.1.22
Specific function: N-methyltransferase that catalyzes the formation of anserine (beta-alanyl-N(Pi)-methyl-L-histidine) from carnosine. Anserine, a methylated derivative of carnosine (beta-alanyl-L-histidine), is an abundant constituent of vertebrate skeletal muscles. Also methylates other L-histidine-containing di- and tripeptides such as Gly-Gly-His, Gly-His and homocarnosine (GABA-His).
Domains: N2227 (PF07942)

Associated metabolites
beta-Alanyl-L-histidine

Pathways
Histidine metabolism (SMP00044)

Gene Ontology
Biological process: carnosine metabolic process; histidine catabolic process; methylation
Cellular component: cytosol; nucleus
Molecular function: carnosine N-methyltransferase activity; S-adenosylmethionine-dependent methyltransferase activity; protein homodimerization activity

References
PMID 14702039, PMID 15489334, PMID 15164053, PMID 17974005, PMID 21269460, PMID 26001783, PMID 29463897